Reaction: 5-(carboxymethyl)uridine(34) in tRNA + S-adenosyl-L-methionine = 5-(2-methoxy-2-oxoethyl)uridine(34) in tRNA + S-adenosyl-L-homocysteine
Not balanced or not checked.
Compounds:
- 5-(carboxymethyl)uridine(34) in tRNA (MNXM1090107; rheaG:10407)
- S-adenosyl-L-methionine (MNXM1363767; chebi:59789), C15H23N6O5S, charge 1, SMILES C[S+](CC[C@H]([NH3+])C(=O)[O-])C[C@H]1O[C@@H](N2C=NC3=C2N=CN=C3N)[C@H](O)[C@@H]1O
- 5-(2-methoxy-2-oxoethyl)uridine(34) in tRNA (MNXM1090108; rheaG:10408)
- S-adenosyl-L-homocysteine (MNXM1102167; chebi:57856), C14H20N6O5S, charge 0, SMILES NC1=NC=NC2=C1N=CN2[C@@H]1O[C@H](CSCC[C@H]([NH3+])C(=O)[O-])[C@@H](O)[C@H]1O

The same reaction in each source database:
- Rhea: 5-(carboxymethyl)uridine(34) in tRNA + S-adenosyl-L-methionine = 5-(2-methoxy-2-oxoethyl)uridine(34) in tRNA + S-adenosyl-L-homocysteine

Names: tRNA (carboxymethyluridine(34)-5-O)-methyltransferase
EC numbers: 2.1.1.229 (tRNA (carboxymethyluridine(34)-5-O)-methyltransferase)
Source identifiers: Rhea 43208
MetaNetX MNXR168294
